MNXR159386: 2-lysophosphatidylethanolamine O-acyl transferase (18:2(9Z,12Z)/18:3(6Z,9Z,12Z))

Reaction: 1-18:2(9Z,12Z)-2-lysophosphatidylethanolamine (MNXM1091656) + (6Z,9Z,12Z)-octadecatrienoyl-CoA (MNXM1104071) = Phosphatidylethanolamine(18:2(9Z,12Z)/18:3(6Z,9Z,12Z)) (MNXM1093894) + CoA (MNXM727276)
Not balanced or not checked.
Compounds:
- 1-18:2(9Z,12Z)-2-lysophosphatidylethanolamine (MNXM1091656; biggM:1agpe182)
- (6Z,9Z,12Z)-octadecatrienoyl-CoA (MNXM1104071; chebi:57363), C39H60N7O17P3S, charge -4, SMILES CCCCC/C=C\C/C=C\C/C=C\CCCCC(=O)SCCNC(=O)CCNC(=O)[C@H](O)C(C)(C)COP(=O)([O-])OP(=O)([O-])OC[C@H]1O[C@@H](N2C=NC3=C2N=CN=C3N)[C@H](O)[C@@H]1OP(=O)([O-])[O-]
- Phosphatidylethanolamine(18:2(9Z,12Z)/18:3(6Z,9Z,12Z)) (MNXM1093894; biggM:pe182n6183n6)
- CoA (MNXM727276; chebi:57287), C21H32N7O16P3S, charge -4, SMILES CC(C)(COP(=O)([O-])OP(=O)([O-])OC[C@H]1O[C@@H](N2C=NC3=C2N=CN=C3N)[C@H](O)[C@@H]1OP(=O)([O-])[O-])[C@@H](O)C(=O)NCCC(=O)NCCS

The same reaction in each source database:
- BiGG LPEAT_LNA_GLNA_sn2_c (2-lysophosphatidylethanolamine O-acyl transferase (18:2(9Z,12Z)/18:3(6Z,9Z,12Z))): Coenzyme A + Phosphatidylethanolamine(18:2(9Z,12Z)/18:3(6Z,9Z,12Z)) = Gamma-linolenoyl-CoA + 1-18:2(9Z,12Z)-2-lysophosphatidylethanolamine
